PDGF pathway
Bos taurus pathway, WikiPathways WP3200
This pathway was inferred from Homo sapiens pathway WP2526_96312] with a 90.0% conversion rate.
Classified as: Jak-Stat signaling pathway; cancer; platelet-derived growth factor signaling pathway

PDGF belongs to the PDGF/VEGF (vascular endothelial growth factor) family, which is characterized by eight strictly conserved cysteine residues with similar spacing in between (Joukov et al., 1997; Heldin and Westermark, 1999). The A-, B-, C-, and D-chain genes of PDGF are localized to the chromosomes 7p22, 22q13, 4q31, and 11q22, respectively, and their expression is independently regulated. Two forms of the PDGF A-chain, containing 196 and 211 amino acid residues resulting from differential splicing of the transcript, are synthesized, dimerized, proteolytically processed in the Nterminus, and secreted from the cell as a ~30 kDa dimer. The PDGF B chain encoding 241 amino acid residues is dimerized, processed by additional proteolysis, and secreted as a 24 kDa dimer. The homodimers PDGF AA, BB, and the heterodimer AB contain three intrachain disulfide bonds.

Steps of the pathway (the order is not curated; it follows the arrows of the diagram):
1. degradation leads to Na
2. Ca c h a n n e l is converted to [Ca²⁺]i
3. [Ca²⁺]i leads to PLA2G4A
4. [Ca²⁺]i leads to [Cell proliferation]
5. PLCG1 stimulates PIP2[4',5']
6. PIP2[4',5'] is converted to DAG
7. PIP2[4',5'] is converted to IP3
8. IP3 binds [Ca²⁺]i
9. SRC stimulates TIAM1
10. SRC stimulates VAV2
11. TIAM1 stimulates RAC1
12. RAC1 stimulates ARFIP2
13. RAC1 stimulates PAK1
14. ARFIP2 leads to [Lamellipodia Formation]
15. [Lamellipodia Formation] leads to [Cell Migration]
16. PAK1 leads to [Lamellipodia Formation]
17. VAV2 stimulates RAC1
18. GRB2:SOS1:SHC1 complex -- HRAS
19. HRAS stimulates RAF1
20. RAF1 stimulates MAP2K1
21. MAP2K1 stimulates MAP3K1
22. MAP2K1 stimulates ERK1/2 (MAPK3/MAPK1) (MAPK3, MAPK1) (inhibited by Cyclic AMP (cAMP))
23. MAP3K1 stimulates MAP2K4
24. MAP2K4 stimulates MAPK8
25. MAPK8 stimulates JUN [nucleus]
26. ERK1/2 (MAPK3/MAPK1) (MAPK3, MAPK1) stimulates ELK1 [nucleus]
27. PIK3R1 stimulates Na+/H+ e x c h a n g e r
28. PIK3R1 stimulates RHOA
29. PIK3R1 stimulates [Akt Pathway]
30. PIK3R1 stimulates RAC1
31. PIK3R1 stimulates VAV1
32. RHOA leads to [Actin, Stress Fibers and Adhesion]
33. [Actin, Stress Fibers and Adhesion] leads to [Cell Migration]
34. [Akt Pathway] stimulates CHUK
35. CHUK stimulates NFkB
36. NFkB leads to NFkB [nucleus]
37. VAV1 stimulates CDC42
38. CDC42 stimulates WASL
39. WASL leads to [Filopodia Formation]
40. [Filopodia Formation] leads to [Cell Migration]
41. RASA1 stimulates HRAS
42. degradation leads to H⁺
43. Phospholipid (containing arachidonic acid) is converted to Arachidonic acid
44. Arachidonic acid leads to MT-CO2 (COX2)
45. MT-CO2 (COX2) stimulates Prostaglandin I2 (PGI2)
46. Prostaglandin I2 (PGI2) stimulates Cyclic AMP (cAMP)
47. STAT1 stimulates STAT1
48. STAT1 stimulates P; P (STAT3:STAT1 complex)
49. P; P (STAT3:STAT1 complex) stimulates P; P (STAT3:STAT1 complex)
50. STAT3 stimulates STAT3
51. STAT3 stimulates P; P (STAT3:STAT1 complex)
52. NFKBIA leads to [Degradation]

Also drawn, without a connecting line: P (PTPN11); P (JAK1); PDGFB; PDGFRB; SRF [nucleus]; FOS [nucleus]

Gene products (39): GRB2, STAT1, STAT3, JUN, RASA1, PTPN11, SOS1, RAF1, PDGFRB, MAPK8, SHC1, MAPK3, MAP2K4, PLCG1, PDGFA, MAPK1, MAP3K1, PDGFB, MAP2K1, HRAS, JAK1, COX2, PLA2G4A, ELK1, FOS, SRF, PIK3R1, SRC, TIAM1, VAV2, RAC1, RHOA, ARFIP2, PAK1, VAV1, CDC42, WASL, CHUK, NFKBIA

Small molecules: Cyclic AMP (cAMP) (HMDB0000058), DAG (LIPID MAPS LMGL02010000), Prostaglandin I2 (PGI2) (HMDB0001335), IP3 (CHEBI:16595), PIP2[4',5'] (LIPID MAPS LMGP08010003), Ca²⁺ (CHEBI:29108), Phospholipid (containing arachidonic acid) (CHEBI:16247), [Ca²⁺]i (CHEBI:29108), Arachidonic acid (HMDB0001043), H⁺ (CHEBI:15378), Na (CHEBI:29101)

Linked pathways: Cell proliferation; Filopodia Formation; Actin, Stress Fibers and Adhesion; Lamellipodia Formation; Cell Migration; Akt Pathway; Degradation
Literature for components:
- PDGFA: PMID 2841963, 2546599, 2557116, 2545232, 1755382, 1661577, 22512244, 21769672, 20657170, 18483217
References:
- Antoniades HN (1991) PDGF: a multifunctional growth factor. Baillieres Clin Endocrinol Metab. PMID 1661577
- Smith CL et al. (2010) PDGF function in diverse neural crest cell populations. Cell Adh Migr. PMID 20657170
- Kawahara RS et al. (1991) PDGF and the small inducible gene (SIG) family: roles in the inflammatory response. Adv Exp Med Biol. PMID 1755382
- Claesson-Welsh L et al. (1989) Platelet-derived growth factor. Three isoforms that bind to two distinct cell surface receptors. Acta Oncol. PMID 2545232
- Heldin CH et al. (1988) Structural and functional aspects of platelet-derived growth factor. Br J Cancer. PMID 2841963
- Farooqi AA et al. (2011) PDGF: the nuts and bolts of signalling toolbox. Tumour Biol. PMID 21769672
- Heldin CH (2012) Autocrine PDGF stimulation in malignancies. Ups J Med Sci. PMID 22512244
- Heldin CH et al. (1989) Platelet-derived growth factors: a family of isoforms that bind to two distinct receptors. Br Med Bull. PMID 2557116
- Hannink M et al. (1989) Structure and function of platelet-derived growth factor (PDGF) and related proteins. Biochim Biophys Acta. PMID 2546599
- Andrae J et al. (2008) Role of platelet-derived growth factors in physiology and medicine. Genes Dev. PMID 18483217